Hormone biosynthesis in Leptosphaeria maculans (strain JN3 / isolate v23.1.3 / race Av1-4-5-6-7-8) (Blackleg fungus) (Phoma lingam)

Class: Hormone biosynthesis

Member: Cytochrome P450 monooxygenase abl1, gene abl1, UniProt E5A7E1, EC 1.-.-.-
  Cofactors: heme
  Function: Cytochrome P450 monooxygenase; part of the gene cluster that mediates the biosynthesis of abscisic acid (ABA), a phytohormone that acts antagonistically toward salicylic acid (SA), jasmonic acid (JA) and ethylene (ETH) signaling, to impede plant defense responses (PubMed:31034868). The first step of the pathway catalyzes the reaction from farnesyl diphosphate to alpha-ionylideneethane performed by the alpha-ionylideneethane synthase abl3 via a three-step reaction mechanism involving 2 neutral intermediates, beta-farnesene and allofarnesene (By similarity). The cytochrome P450 monooxygenase abl1 might then be involved in the conversion of alpha-ionylideneethane to alpha-ionylideneacetic acid (By similarity). Alpha-ionylideneacetic acid is further converted to abscisic acid in 2 steps involving the cytochrome P450 monooxygenase abl2 and the short-chain dehydrogenase/reductase abl4, via the intermediates 1'-deoxy-ABA or 1',4'-trans-diol-ABA, depending on the order of action of these 2 enzymes (By similarity). Abl2 is responsible for the hydroxylation of carbon atom C-1' and abl4 might be involved in the oxidation of the C-4' carbon atom (By similarity).
  Evidence for the pathway: experimental (PMID:31034868)
Member: Cytochrome P450 monooxygenase abl2, gene abl2, UniProt E5A7D8, EC 1.-.-.-
  Cofactors: heme
  Location: Membrane; Multi-pass membrane protein
  Function: Cytochrome P450 monooxygenase; part of the gene cluster that mediates the biosynthesis of abscisic acid (ABA), a phytohormone that acts antagonistically toward salicylic acid (SA), jasmonic acid (JA) and ethylene (ETH) signaling, to impede plant defense responses (PubMed:31034868). The first step of the pathway catalyzes the reaction from farnesyl diphosphate to alpha-ionylideneethane performed by the alpha-ionylideneethane synthase abl3 via a three-step reaction mechanism involving 2 neutral intermediates, beta-farnesene and allofarnesene (By similarity). The cytochrome P450 monooxygenase abl1 might then be involved in the conversion of alpha-ionylideneethane to alpha-ionylideneacetic acid (By similarity). Alpha-ionylideneacetic acid is further converted to abscisic acid in 2 steps involving the cytochrome P450 monooxygenase abl2 and the short-chain dehydrogenase/reductase abl4, via the intermediates 1'-deoxy-ABA or 1',4'-trans-diol-ABA, depending on the order of action of these 2 enzymes (By similarity). Abl2 is responsible for the hydroxylation of carbon atom C-1' and abl4 might be involved in the oxidation of the C-4' carbon atom (By similarity).
  Evidence for the pathway: experimental (PMID:31034868)
Member: Alpha-ionylideneethane synthase abl3, gene abl3, UniProt E5A7E2, EC 4.2.3.-, 4.2.3.47
  (2E,6E)-farnesyl diphosphate => (2Z,4E)-alpha-ionylideneethane + diphosphate [RHEA:85707] PMID:31034868
  (2E,6E)-farnesyl diphosphate => (E)-beta-farnesene + diphosphate [RHEA:27425] PMID:31034868
  (E)-beta-farnesene => (2Z,4E,6E)-allofarnesene [RHEA:85711] PMID:31034868
  (2Z,4E,6E)-allofarnesene => (2Z,4E)-alpha-ionylideneethane [RHEA:85715] PMID:31034868
  Cofactors: Mg(2+), Zn(2+)
  Evidence for the pathway: experimental (PMID:31034868)
